granule-bound starch synthase
KEGG ortholog K13679
Symbol: WAXY
EC: 2.4.1.242

Reactions catalysed
  UDP-glucose + Amylose <=> UDP + Amylose (R00292)
  ADP-glucose + Amylose <=> ADP + Amylose (R02421)

Pathways
  Starch and sucrose metabolism (map00500)
  Metabolic pathways (map01100)
  Biosynthesis of secondary metabolites (map01110)

Modules
  Glycogen biosynthesis, glucose-1P => glycogen/starch (M00854)

Functional classification
  KEGG Orthology (KO) > Brite Hierarchies > Protein families: metabolism > Glycosyltransferases
  Enzymes > 2. Transferases > 2.4  Glycosyltransferases > 2.4.1  Hexosyltransferases > 2.4.1.242  NDP-glucose---starch glucosyltransferase
  Glycosyltransferases > Polysaccharide > Storage polysaccharide

Genes in model organisms
  Arabidopsis thaliana (thale cress): GBSS1
  Oryza sativa japonica (Japanese rice): 134P10.7, 4343010

Cross-references
  GO: 0033840
  CAZy: GT5

References
  Smith SM et al. Diurnal changes in the transcriptome encoding enzymes of starch metabolism provide evidence for both transcriptional and posttranscriptional regulation of starch metabolism in Arabidopsis leaves. Plant Physiol 136:2687-99 (2004) doi:10.1104/pp.104.044347
  Seung D et al. PROTEIN TARGETING TO STARCH is required for localising GRANULE-BOUND STARCH SYNTHASE to starch granules and for normal amylose synthesis in Arabidopsis. PLoS Biol 13:e1002080 (2015) doi:10.1371/journal.pbio.1002080
